Classical clathrin-mediated vesicular transport

Organism: Plasmodium falciparum 3D7
Source: Malaria Parasite Metabolic Pathways (MPMP)

Proteins in the map:
- AP-1-4: PF3D7_0423100 (AP-4 complex subunit sigma, putative); PF3D7_0528100 (AP-1/2 complex subunit beta, putative); PF3D7_0613500 (AP-3 complex subunit beta, putative); PF3D7_0730200 (AP-4 complex subunit beta, putative); PF3D7_0808100 (AP-3 complex subunit delta, putative); PF3D7_0904100 (AP-4 complex subunit epsilon, putative); PF3D7_1118100 (AP-1 complex subunit sigma, putative); PF3D7_1119500 (AP-4 complex subunit mu, putative); PF3D7_1218300 (AP-2 complex subunit mu); PF3D7_1250500 (AP-3 complex subunit sigma, putative); PF3D7_1311400 (AP-1 complex subunit mu-1); PF3D7_1440700 (ap-3 complex subunit mu, putative); PF3D7_1455500 (AP-1 complex subunit gamma, putative)
- AP-2: PF3D7_0617100 (AP-2 complex subunit alpha, putative); PF3D7_1246300 (kelch13 interaction candidate kic4)
- ARF1-GDP: PF3D7_0920500 (ADP-ribosylation factor, putative); PF3D7_1020900 (ADP-ribosylation factor 1); PF3D7_1034700 (ADP-ribosylation factor, putative); PF3D7_1244600 (ADP-ribosylation factor GTPase-activating protein 1, arfgap1); PF3D7_1316200 (ADP-ribosylation factor, putative); PF3D7_1359800 (ADP-ribosylation factor, putative); PF3D7_1442000 (ADP-ribosylation factor, putative)
- ARF1GEF: PF3D7_0508500 (nd6 protein, putative)
- ARF1-GTP: PF3D7_1244600 (ADP-ribosylation factor GTPase-activating protein 1, arfgap1)
- Clathrin: PF3D7_0217300 (AP2S); PF3D7_1219100 (clathrin heavy chain, putative)
- clathrin light chain, putative: PF3D7_1435500
- Dynamin: PF3D7_1037500 (dynamin-like protein); PF3D7_1145400 (dynamin-like protein)
- Epsin: PF3D7_1245800 (epsin-like protein, putative)
- Hsc70: PF3D7_0527500 (Hsc70-interacting protein)
- Sec14: PF3D7_0629900 (cral/trio domain-containing protein, putative)
- SNARE: PF3D7_0314100 (vesicle transport v-SNARE protein, putative); PF3D7_0320100 (protein transport protein SEC22); PF3D7_0910600 (SNARE protein); PF3D7_1243000 (syntaxin-16, putative); PF3D7_1303200 (SNARE protein, putative); PF3D7_1324700 (SNARE protein, putative); PF3D7_1448600 (SNARE protein, putative)
- protein SYS1, putative: PF3D7_0621350

Category: Physiology > Intracellular traffic
